Text mining of the figure suggests these Homo sapiens genes: MAP3K5, CASP1, CASP2, CASP4, CASP5, CASP6, CASP8, CASP9, CASP10, CASP12, CASP14, CASP3, CASP7, MAPK9, JUN, MAPK8, MAPK10, MMP1, MMP2, MMP3, MMP7, MMP8, MMP9, MMP10, MMP11, MMP12, MMP13, MMP14, MMP15, MMP16, MMP17, MMP19, MMP20, MMP21, MMP23B, MMP24, MMP25, MMP26, MMP27, MMP28, MAP2K1, MAP2K2, MAPK1, MAPK3, MAPK11, MAPK12, MAPK13, MAPK14, CRK, AIMP2, GRAP2, AHSA1, POLDIP2, SKP1

Caption: Suggested model for the cytotoxicity of Gymnopilus purpureosquamulosus extract on hematologic malignant cells.
Paper: Cytotoxicity of Gymnopilus purpureosquamulosus extracts on hematologic malignant cells through activation of the SAPK/JNK signaling pathway. Rich Milton Dulay, et al. PLoS One. 2021;16(5):e0252541. PMC8162692, F9
Pathway figure: Suggested model for the cytotoxicity of Gymnopilus purpureosquamulosus extract on hematologic malignant cells
